Equation: L-alanine + 2-oxoglutarate = pyruvate + L-glutamate
Left side:
- L-alanine [L-alanine zwitterion]: CHEBI:57972; formula C3H7NO2, charge 0; SMILES C[C@H]([NH3+])C(=O)[O-]
- 2-oxoglutarate [2-oxoglutarate(2−)]: CHEBI:16810; formula C5H4O5, charge -2; SMILES O=C([O-])CCC(=O)C(=O)[O-]
Right side:
- pyruvate: CHEBI:15361; formula C3H3O3, charge -1; SMILES CC(=O)C(=O)[O-]
- L-glutamate [L-glutamate(1−)]: CHEBI:29985; formula C5H8NO4, charge -1; SMILES [NH3+][C@@H](CCC(=O)[O-])C(=O)[O-]
Reaction SMILES (left to right): C[C@H]([NH3+])C(=O)[O-].O=C([O-])CCC(=O)C(=O)[O-]>>CC(=O)C(=O)[O-].[NH3+][C@@H](CCC(=O)[O-])C(=O)[O-]
Status: approved, chemically balanced.
Specific form of: a 2-oxocarboxylate + L-alanine = an L-alpha-amino acid + pyruvate (RHEA:19953)

Enzymes curated in Swiss-Prot (27 proteins, 21 organisms):
- Arabidopsis thaliana (Mouse-ear cress): ALAAT1 (F4I7I0; physiological direction left-to-right; experimental; PMID:17319845); ALAAT2 (Q9LDV4); GGAT1 (Q9LR30; experimental; PMID:12529529); GGAT2 (Q9S7E9; experimental; PMID:12529529)
- Escherichia coli (strain K12): alaA (P0A959; physiological direction right-to-left; experimental; PMID:20729367); alaC (P77434; physiological direction right-to-left; experimental; PMID:20729367)
- Homo sapiens (Human): GPT (P24298; experimental; PMID:11863375); GPT2 (Q8TD30; experimental; PMID:11863375, PMID:25758935)
- Mus musculus (Mouse): Gpt2 (Q8BGT5; experimental; PMID:15122758); Gpt (Q8QZR5; experimental; PMID:15122758)
- Mycobacterium tuberculosis (strain ATCC 25618 / H37Rv): aspC (P9WQ91; experimental; PMID:32327655)
- Saccharomyces cerevisiae (strain ATCC 204508 / S288c) (Baker's yeast): ALT1 (P52893; physiological direction left-to-right and right-to-left; experimental; PMID:19396236)
- Sus scrofa (Pig): GPT (P13191; experimental; PMID:11330835)
- Bos taurus (Bovine): GPT (A4IFH5; by similarity)
- Danio rerio (Zebrafish) (Brachydanio rerio): gpt (Q6NYL5; by similarity)
- Dictyostelium discoideum (Social amoeba): gpt (Q54MJ7)
- Escherichia coli O6:H1 (strain CFT073 / ATCC 700928 / UPEC): alaA (P0A960; physiological direction right-to-left; by similarity)
- Haemophilus influenzae (strain ATCC 51907 / DSM 11121 / KW20 / Rd): alaA (P71348; physiological direction right-to-left; by similarity)
- Hordeum vulgare (Barley): (P52894)
- Mycobacterium bovis (strain ATCC BAA-935 / AF2122/97): aspC (P63499; by similarity)
- Mycobacterium tuberculosis (strain CDC 1551 / Oshkosh): aspC (P9WQ90; by similarity)
- Panicum miliaceum (Proso millet) (Broomcorn millet): (P34106)
- Rattus norvegicus (Rat): Gpt (P25409; by similarity)
- Schizosaccharomyces pombe (strain 972 / ATCC 24843) (Fission yeast): alt1 (Q10334; physiological direction left-to-right and right-to-left; by similarity)
- Shigella flexneri: alaA (P0A961; physiological direction right-to-left; by similarity)
- Xenopus laevis (African clawed frog): gpt2 (Q6GM82; by similarity)
- Xenopus tropicalis (Western clawed frog) (Silurana tropicalis): gpt2 (Q28DB5; by similarity)

Literature: PMID:38593075, PMID:15122758, PMID:11863375

Enzyme classification: EC 2.6.1.2, alanine transaminase
Gene Ontology function: GO:0004021 L-alanine:2-oxoglutarate transaminase activity
Cross-references: Reactome R-HSA-507775.5; Reactome R-HSA-70523.6; Reactome R-HSA-507749.5; Reactome R-HSA-70524.6; EcoCyc ALANINE-AMINOTRANSFERASE-RXN; MetaCyc ALANINE-AMINOTRANSFERASE-RXN; KEGG R00258
Rhea entry RHEA:19453.
